Organism: Homo sapiens
Source: CollecTRI2
Regulator class: DNA-binding transcription factor
Content: signed links from curated resources and from text mining of abstracts (ExTRI2); counts in brackets are statements of an increase or a decrease

Activated targets (1):
- CRIPTO3 (cripto, EGF-CFC family member 3): ExTRI2; PMID 19635497

Regulator: ZNF69 (zinc finger protein 69)
